MNXR182573: Deoxycytidine kinase

Reaction: H(+) + dCMP + dGDP = ATP + 2'-deoxycytidine
Mass and charge balanced.
Compounds:
- H(+) (MNXM1; mnx:PROTON), H, charge 1, SMILES [H+]
- dCMP (MNXM266; chebi:57566), C9H12N3O7P, charge -2, SMILES NC1=NC(=O)N([C@H]2C[C@H](O)[C@@H](COP(=O)([O-])[O-])O2)C=C1
- dGDP (MNXM436; chebi:58595), C10H12N5O10P2, charge -3, SMILES NC1=NC2=C(N=CN2[C@H]2C[C@H](O)[C@@H](COP(=O)([O-])OP(=O)([O-])[O-])O2)C(=O)N1
- ATP (MNXM3; chebi:30616), C10H12N5O13P3, charge -4, SMILES NC1=NC=NC2=C1N=CN2[C@@H]1O[C@H](COP(=O)([O-])OP(=O)([O-])OP(=O)([O-])[O-])[C@@H](O)[C@H]1O
- 2'-deoxycytidine (MNXM704; chebi:15698), C9H13N3O4, charge 0, SMILES NC1=NC(=O)N([C@H]2C[C@H](O)[C@@H](CO)O2)C=C1
EC numbers: 2.7.1.74 (deoxycytidine kinase)

The same reaction in each source database:
- ModelSEED rxn38868 (Deoxycytidine kinase; DEOXYCYTIDINE-KINASE-RXN.c.chlamyexp.ATP_DGDP): ATP + Deoxycytidine = H+ + dCMP + dGDP
